MYC-MAX complex

Organism: Homo sapiens

Regulation
Mitogen-activated protein kinase 14 with Magnesium activates (+) MYC-MAX complex

Subunits
Protein max (MAX, UniProt P61244). Transcription regulator. Forms a sequence-specific DNA-binding protein complex with MYC or MAD which recognizes the core sequence 5'-CAC[GA]TG-3'. The MYC:MAX complex is a transcriptional activator, whereas the MAD:MAX complex is a repressor. May repress transcription via the recruitment of a chromatin remodeling complex containing H3 'Lys-9' histone methyltransferase activity.
Myc proto-oncogene protein (MYC, UniProt P01106). Transcription factor that binds DNA in a non-specific manner, yet also specifically recognizes the core sequence 5'-CAC[GA]TG-3'. Activates the transcription of growth-related genes.